DTTP biosynthesis in Streptococcus pyogenes serotype M4 (strain MGAS10750)

Class: Pyrimidine metabolism

Member: Thymidylate synthase, gene thyA (MGAS10750_Spy0780), UniProt Q1J744, EC 2.1.1.45
  dUMP + (6R)-5,10-methylene-5,6,7,8-tetrahydrofolate = 7,8-dihydrofolate + dTMP [RHEA:12104]
  Location: Cytoplasm
  Function: Catalyzes the reductive methylation of 2'-deoxyuridine-5'-monophosphate (dUMP) to 2'-deoxythymidine-5'-monophosphate (dTMP) while utilizing 5,10-methylenetetrahydrofolate (mTHF) as the methyl donor and reductant in the reaction, yielding dihydrofolate (DHF) as a by-product. This enzymatic reaction provides an intracellular de novo source of dTMP, an essential precursor for DNA biosynthesis.
  Evidence for the pathway: by sequence model
